Schematic depiction of functional exosomes secreted from MSC overexpressing CXCR4 for activation of signaling pathways for restoration of LV function after MI
Exosomes Secreted from CXCR4 Overexpressing Mesenchymal Stem Cells Promote Cardioprotection via Akt Signaling Pathway following Myocardial Infarction. Kai Kang, et al. Stem Cells Int. 2015;2015:659890. PMC4436515, Figure 8

Schematic depiction of functional exosomes secreted from MSC overexpressing CXCR4 for activation of signaling pathways for restoration of LV function after MI. In exosome generating cells, CXCR4 are selectively incorporated into the intraluminal vesicles (IVLs) of multivesicular endosomes (MVEs) from the plasma membrane. Then, by fusing with the plasma membrane, MVEs release CXCR4-enriched exosome into the extracellular milieu. CXCR4-enriched exosomes can bind to the plasma membrane of the targeting cells. These recruited CXCR4-enriched exosomes may either fuse directly with the plasma membrane or fuse with delimiting membrane of an endocytic compartment. Then, released CXCR4 can be delivered into the membrane or cytosol of the targeting cell which contributes to SDF-1α/CXCR4 interaction. In infarcted heart tissue, increased binding of SDF-1α to CXCR4 activates G-protein-coupled receptor kinases, which activate a cascade of signaling pathways in cells. Pretreatment of stem/progenitor cells with CXCR4-enriched exosome can reduce MI-induced cell death and promote angiogenesis through PI3K/Akt signaling pathway activation, thereby enhancing heart function improvement.

Text mining of the figure suggests these Homo sapiens genes: CASP3, CASP2, PIK3CD, CASP1, PIK3CB, CASP14, CASP4, CASP5, PIK3R3, CXCL12, CASP6, PIK3CG, PIK3CA, CASP8, CXCR4, CASP7, PIK3R4, PIK3R6, PIK3R5, CASP10, CASP9, CASP12
